Organism: Agrobacterium fabrum str. C58
Source: CollecTF

Repressed targets (3):
Operon Atu3230 to Atu3228
  - ATU_RS14910 (Atu3230), ImuA family protein: site CTGTTCTTGTTTTGTTCCT at NC_003063.2:247838-247856, EMSA, qRT-PCR [RNA], PMID 15458417
  - ATU_RS14905 (Atu3229), Y-family DNA polymerase
  - ATU_RS14900 (Atu3228), error-prone DNA polymerase

Regulon: LexA regulon
Regulator gene: Q8UFK2, transcriptional repressor LexA
